TransverselyIsotropic_Exponential (CellML model, repository jennyhelyanwe/OpenCMISSPractice)

Publication: PMID pubmed_id

This is a CellML version of the Transversely Isotropic constitutive material law, defining the relation between the eight independent strain components and the stress components. It is assumed that the strain components will be controlled externally by the application using this CellML model.
We'll use this component as the "interface" to the model, all other components are hidden via encapsulation in this component.
In this simple model we only have one component, which holds the six equations.

Component interface
  values: E11 = 0 strain, E22 = 0 strain, E33 = 0 strain, E12 = 0 strain, E13 = 0 strain, E23 = 0 strain, C1 = 0 stress, C2 = 0, C3 = 0, C4 = 0, C5 = 0
Component equations
  Tdev11 = 2 * temp * (C2 + C3 * E11)
  Tdev22 = 2 * temp * (C2 + C4 * E22)
  Tdev33 = 2 * temp * (C2 + C4 * E33)
  Tdev12 = 2 * temp * C5 * E12
  Tdev13 = 2 * temp * C5 * E13
  Tdev23 = 2 * temp * C4 * E23
  temp = 0.5 * C1 * exp(2 * C2 * (E11 + E22 + E33) + C3 * E11 * E11 + C4 * (E22 * E22 + E33 * E33 + 2 * E23 * E23) + 2 * C5 * (E12 * E12 + E13 * E13))